OptFlux repository model iVW583: Artificial reactions
Organism: an organism that the file does not name
115 reactions.

1. Uptake of CO2 (1328)
   CO2 input [external] <=> CO2xt [extracellular]

2. CO2 in out (1410)
   CO2xt [extracellular] <=> CO2 [cytoplasm]

3. Uptake of NH3 (1329)
   NH3 input [external] => NH3xt [extracellular]

4. NH3 in out (1412)
   NH3xt [extracellular] <=> NH3 [cytoplasm]

5. Uptake of O2 (1330)
   O2 input [external] => O2xt [extracellular]

6. O2 in out (1414)
   O2xt [extracellular] <=> O2 [cytoplasm]

7. Uptake of H3PO4 (1331)
   H3PO4 input [external] => PIxt [extracellular]

8. Uptake of D-Glucose (1332)
   D=Glucose input [external] => GLCxt [extracellular]

9. Uptake of D-Fructose (1333)
   D=Fructose input [external] => FRUxt [extracellular]

10. FRU in out (1417)
   FRUxt [extracellular] <=> FRU [cytoplasm]

11. Uptake of D-Mannose (1334)
   D=Mannose input [external] => MANxt [extracellular]

12. MAN in out (1416)
   MANxt [extracellular] <=> MAN [cytoplasm]

13. Uptake of Mannitol (1335)
   Mannitol input [external] => MNTxt [cytoplasm]

14. MNT in out (1415)
   MNTxt <=> MNT  (cytoplasm)

15. Excretion of Mannitol (1376)
   MNT [cytoplasm] => Mannitol drain [external]

16. Uptake of Sorbitol (1336)
   Sorbitol input [external] => SOTxt [cytoplasm]

17. SOT in out (1418)
   SOT <=> SOTxt  (cytoplasm)

18. Uptake of Ethanol (1337)
   Ethanol input [external] <=> ETHxt [extracellular]

19. Uptake of Glycerol (1338)
   Glycerol input [external] <=> GLxt [extracellular]

20. GL in out (1419)
   GLxt [extracellular] <=> GL [cytoplasm]

21. Excretion of Glycerol (1402)
   GL [cytoplasm] => Glycerol drain [external]

22. Uptake of Acetate (1339)
   Acetate input [external] <=> ACxt [extracellular]

23. Uptake of Formate (1340)
   Formate input [external] <=> FORxt [extracellular]

24. FOR in out (1411)
   FORxt [extracellular] <=> FOR [cytoplasm]

25. Excretion of Formate (1405)
   FOR [cytoplasm] => Formate drain [external]

26. Uptake of D-Lactate (1341)
   D=Lactate input [external] <=> LACxt [extracellular]

27. Uptake of Glucosamine (1342)
   Glucosamine input [external] <=> GLAMxt [extracellular]

28. GLAM in out (1420)
   GLAMxt [extracellular] <=> GLAM [cytoplasm]

29. Excretion of Glucosamine (1377)
   GLAM [cytoplasm] => Glucosamine drain [external]

30. Uptake of L-Alanine (1343)
   L=Alanine input [external] <=> ALAxt [extracellular]

31. ALA_in (1423)
   ALAxt [extracellular] => ALA [cytoplasm]

32. Excretion of L-Alanine (1378)
   ALA [cytoplasm] => L=Alanine drain [external]

33. Uptake of L-Arginine (1344)
   L=Arginine input [external] <=> ARGxt [extracellular]

34. ARG_in (1424)
   ARGxt [extracellular] => ARG [cytoplasm]

35. Excretion of L-Arginine (1379)
   ARG [cytoplasm] => L=Arginine drain [external]

36. Uptake of L-Asparagine (1345)
   L=Asparagine input [external] <=> ASNxt [extracellular]

37. ASN_in (1425)
   ASNxt [extracellular] => ASN [cytoplasm]

38. Excretion of L-Asparagine (1380)
   ASN [cytoplasm] => L=Asparagine drain [external]

39. Uptake of L-Aspartate (1346)
   L=Aspartate input [external] <=> ASPxt [extracellular]

40. ASP_in (1426)
   ASPxt [extracellular] => ASP [cytoplasm]

41. Excretion of L-Aspartate (1381)
   ASP [cytoplasm] => L=Aspartate drain [external]

42. Uptake of L-Cysteine (1347)
   L=Cysteine input [external] <=> CYSxt [extracellular]

43. CYS_in (1427)
   CYSxt [extracellular] => CYS [cytoplasm]

44. Excretion of L-Cysteine (1382)
   CYS [cytoplasm] => L=Cysteine drain [external]

45. Uptake of L-Glutamate (1348)
   L=Glutamate input [external] <=> GLUxt [extracellular]

46. GLU_in (1429)
   GLUxt [extracellular] => GLU [cytoplasm]

47. Excretion of L-Glutamate (1383)
   GLU [cytoplasm] => L=Glutamate drain [external]

48. Uptake of L-Glutamine (1349)
   L=Glutamine input [external] <=> GLNxt [extracellular]

49. GLN_in (1428)
   GLNxt [extracellular] => GLN [cytoplasm]

50. Excretion of L-Glutamine (1384)
   GLN [cytoplasm] => L=Glutamine drain [external]

51. Uptake of Glycine (1350)
   Glycine input [external] <=> GLYxt [extracellular]

52. GLY_in (1430)
   GLYxt [extracellular] => GLY [cytoplasm]

53. Excretion of Glycine (1385)
   GLY [cytoplasm] => Glycine drain [external]

54. Uptake of L-Histidine (1351)
   L=Histidine input [external] <=> HISxt [extracellular]

55. HIS_in (1431)
   HISxt [extracellular] => HIS [cytoplasm]

56. Excretion of L-Histidine (1386)
   HIS [cytoplasm] => L=Histidine drain [external]

57. Uptake of L-Isoleucine (1352)
   L=Isoleucine input [external] <=> ILExt [extracellular]

58. ILE_in (1432)
   ILExt [extracellular] => ILE [cytoplasm]

59. Excretion of L-Isoleucine (1387)
   ILE [cytoplasm] => L=Isoleucine drain [external]

60. Uptake of L-Leucine (1353)
   L=Leucine input [external] <=> LEUxt [extracellular]

61. LEU_in (1433)
   LEUxt [extracellular] => LEU [cytoplasm]

62. Excretion of L-Leucine (1388)
   LEU [cytoplasm] => L=Leucine drain [external]

63. Uptake of L-Lysine (1354)
   L=Lysine input [external] <=> LYSxt [extracellular]

64. LYS_in (1434)
   LYSxt [extracellular] => LYS [cytoplasm]

65. Excretion of L-Lysine (1389)
   LYS [cytoplasm] => L=Lysine drain [external]

66. Uptake of L-Methionine (1355)
   L=Methionine input [external] <=> METxt [extracellular]

67. MET_in (1435)
   METxt [extracellular] => MET [cytoplasm]

68. Excretion of L-Methionine (1390)
   MET [cytoplasm] => L=Methionine drain [external]

69. Uptake of L-Phenylalanine (1356)
   L=Phenylalanine input [external] <=> PHExt [extracellular]

70. PHE_in (1436)
   PHExt [extracellular] => PHE [cytoplasm]

71. Excretion of L-Phenylalanine (1391)
   PHE [cytoplasm] => L=Phenylalanine drain [external]

72. Uptake of L-Proline (1357)
   L=Proline input [external] <=> PROxt [extracellular]

73. PRO_in (1437)
   PROxt [extracellular] => PRO [cytoplasm]

74. Excretion of L-Proline (1392)
   PRO [cytoplasm] => L=Proline drain [external]

75. Uptake of L-Serine (1358)
   L=Serine input [external] <=> SERxt [extracellular]

76. SER_in (1438)
   SERxt [extracellular] => SER [cytoplasm]

77. Excretion of L-Serine (1393)
   SER [cytoplasm] => L=Serine drain [external]

78. Uptake of L-Threonine (1359)
   L=Threonine input [external] <=> THRxt [extracellular]

79. THR_in (1441)
   THRxt [extracellular] => THR [cytoplasm]

80. Excretion of L-Threonine (1394)
   THR [cytoplasm] => L=Threonine drain [external]

81. Uptake of L-Tryptophan (1360)
   L=Tryptophan input [external] <=> TRPxt [extracellular]

82. TRP_in (1439)
   TRPxt [extracellular] => TRP [cytoplasm]

83. Excretion of L-Tryptophan (1395)
   TRP [cytoplasm] => L=Tryptophan drain [external]

84. Uptake of L-Tyrosine (1361)
   L=Tyrosine input [external] <=> TYRxt [extracellular]

85. TYR_in (1440)
   TYRxt [extracellular] => TYR [cytoplasm]

86. Excretion of L-Tyrosine (1396)
   TYR [cytoplasm] => L=Tyrosine drain [external]

87. Uptake of L-Valine (1362)
   L=Valine input [external] <=> VALxt [extracellular]

88. VAL_in (1442)
   VALxt [extracellular] => VAL [cytoplasm]

89. Excretion of L-Valine (1397)
   VAL [cytoplasm] => L=Valine drain [external]

90. Excretion of alpha-D-Glucose-6-phosphate (1363)
   G6P [cytoplasm] => alpha=D=Glucose=6=phosphate drain PRE [external]

91. Excretion of beta-D-Glucose-6-phosphate (1364)
   bDG6P [cytoplasm] => beta=D=Glucose=6=phosphate drain PRE [external]

92. Excretion of beta-D-Fructose-6-phosphate (1365)
   F6P [cytoplasm] => beta=D=Fructose=6=phosphate drain PRE [external]

93. Excretion of D-Ribose-5-phosphate (1366)
   R5P [cytoplasm] => D=Ribose=5=phosphate drain PRE [external]

94. Excretion of D-Erythrose-4-phosphate (1367)
   E4P [cytoplasm] => D=Erythrose=4=phosphate drain PRE [external]

95. Excretion of D-Glyceraldehyde-3-phosphate (1368)
   G3P [cytoplasm] => D=Glyceraldehyde=3=phosphate drain PRE [external]

96. Excretion of Glycerone-phosphate (1369)
   DHAP [cytoplasm] => Glycerone=phosphate drain PRE [external]

97. Excretion of 3-Phospho-D-glycerate (1370)
   3PG [cytoplasm] => 3=Phospho=D=glycerate drain PRE [external]

98. Excretion of Phosphoenolpyruvate (1371)
   PEP [cytoplasm] => Phosphoenolpyruvate drain PRE [external]

99. Excretion of Pyruvate (1372)
   PYR [cytoplasm] => Pyruvate drain PRE [external]

100. Excretion of Acetyl-CoA (1373)
   ACCOA [cytoplasm] => Acetyl=CoA drain PRE [external]

101. Excretion of 2-Oxoglutarate (1374)
   AKG [cytoplasm] => 2=Oxoglutarate drain PRE [external]

102. Excretion of Oxaloacetate (1375)
   OA [cytoplasm] => Oxaloacetate drain PRE [external]

103. Excretion of ATP (1398)
   ATP [cytoplasm] => ATP drain [external]

104. Excretion of NADH (1399)
   NADH [cytoplasm] => NADH drain [external]

105. Excretion of NADPH (1400)
   NADPH [cytoplasm] => NADPH drain [external]

106. Excretion of Ethanol (1401)
   ETH [cytoplasm] => Ethanol drain [external]

107. Excretion of Sotbitol (1403)
   SOT [cytoplasm] => Sorbitol drain [external]

108. Excretion of Acetate (1404)
   AC [cytoplasm] => Acetate drain [external]

109. Excretion of D-Lactate (1406)
   LAC [cytoplasm] => D=Lactate drain [external]

110. Excretion of ATP (1407)
   ATP [cytoplasm] => metabolite drain [external]

111. Growth (1408)
   Biomass [cytoplasm] => Biomass drain [external]

112. Excretion of Proton (1409)
   H [cytoplasm] <=> H drain [external]

113. NO3 in out (1413)
   NO3xt [extracellular] <=> NO3 [cytoplasm]

114. SLF in out (1421)
   SLFxt [extracellular] <=> SLF [cytoplasm]

115. GLYCOLATE in out (1422)
   GLYCOLATExt [extracellular] <=> GLYCOLATE [cytoplasm]